TTC7B
Organism: Homo sapiens
Identifier: Q86TV6
Protein name: Tetratricopeptide repeat protein 7B

Regulation collected from pathway and interaction resources:
AR (Androgen receptor) regulates transcription of TTC7B [HTRIdb; PMID 20610535]
Binding partners, no direction known: HYCC1 [HINT, HuRI; PMID 26571211, 29229838]

Intercellular roles and location: intracellular, plasma membrane